WBP4: pathway-derived functional interactions
Reactome functional interaction network. Organism: Homo sapiens.

- WBP4 acts on [catalysis, shared input] AQR, BCAS2, BUD31, CCDC12, CDC5L, CRNKL1, CTNNBL1, CWC15, CWC22, CWC27, DHX16, EIF4A3, GPKOW, HSPA8, ISY1, PLRG1, PPIE, PPIL1, PPIL2, PPIL3, PRCC, PRPF19, RBM22, RNF113A, SNW1, XAB2, ZNF830.
- WBP4 acts on and is acted on by [catalysis, same complex, shared input] PQBP1, WBP11.
- WBP4 is acted on by [catalysis, same complex, shared input] ALYREF, CDC40, CHERP, DDX23, DDX39B, DDX42, DDX46, DDX5, DHX15, DHX9, EFTUD2, FUS, GTF2F1, GTF2F2, HNRNPA1, HNRNPA2B1, HNRNPA3, HNRNPC, HNRNPD, HNRNPF, HNRNPH1, HNRNPH2, HNRNPK, HNRNPL, HNRNPM, HNRNPR, HNRNPU, IK, MTREX, NCBP1, NCBP2, PCBP1, PCBP2, PHF5A, POLR2A, POLR2B, POLR2C, POLR2D, POLR2E, POLR2F, POLR2G, POLR2H, POLR2I, POLR2J, POLR2K, POLR2L, PRPF6, PRPF8, PTBP1, PUF60, RBM10, RBM17, RBMX, SF3A1, SF3A2, SF3A3, SF3B1, SF3B2, SF3B3, SF3B4, SF3B5, SF3B6, SMNDC1, SMU1, SNRNP200, SNRNP40, SNRPA1, SNRPB, SNRPB2, SNRPD1, SNRPD2, SNRPD3, SNRPE, SNRPF, SNRPG, SNRPN, SRRM1, SRRM2, SRRT, SRSF1, SRSF10, SRSF11, SRSF12, SRSF2, SRSF3, SRSF4, SRSF5, SRSF6, SRSF7, SRSF8, SRSF9, TCERG1, TRA2B, TXNL4A, U2AF1, U2AF1L4, U2AF2, U2SURP, YBX1.
- WBP4 is acted on by [catalysis, shared input] LSM2, LSM3, LSM4, LSM5, LSM6, LSM7, LSM8, PPIH, PRP4K, PRPF3, PRPF31, PRPF4, PRPF40A, RBM25, RBM39, RBM42, RBM5, SART1, SNRNP27, SNRNP70, SNRPA, SNRPC, SNU13, USP39.
- WBP4 is functionally linked, without direction, to [same complex, shared input] ACIN1, BUD13, MFAP1, PNN, PRPF38A, RBMX2, RNPS1, SAP18, SNIP1, UBL5, ZMAT2.